Pathway figure: Changing substrate specificity and iteration of amino acid chain elongation in glucosinolate biosynthesis through targeted mutagenesis of Arabidopsis methylthioalkylmalate synthase 1
Paper: Changing substrate specificity and iteration of amino acid chain elongation in glucosinolate biosynthesis through targeted mutagenesis of Arabidopsis methylthioalkylmalate synthase 1. Annette Petersen, et al. Biosci Rep. 2019 Jul 31;39(7):BSR20190446. PMC6603273, F1

Caption: The first step is deamination by a branched-chain aminotransferase (BCAT), followed by a three-step cycle: condensation by a MAM, isomerisation by an isopropylmalate isomerase (IPMI) and oxidative decarboxylation by an isopropylmalate dehydrogenase (IPMDH). At this point the intermediate will either go through another cycle or exit by transamination by a BCAT. The pathway intermediates are (1) amino acid, (2) 2-oxo acid, (3) 2-alkylmalic acid, (4) 3-alkylmalic acid and (5) chain-elongated amino acid.
